Pathway figure: In vivo ototoxicity and in vitro nephrotoxicity drug screens reveal 22 compounds that are potentially oto- and nephroprotective, including dopamine and L-mimosine
Paper: The identification of dual protective agents against cisplatin-induced oto- and nephrotoxicity using the zebrafish model. Jaime N Wertman, et al. eLife. 2020;9:e56235. PMC7470826, F2

Caption: (A) Zebrafish larvae were pretreated with either vehicle control, or each of the compounds from the Sigma LOPAC1280 library of pharmacologically active compounds at a final concentration of 0.01 mM. Three hours later, at 72 hr post-fertilization (hpf), larvae were treated with either vehicle control or cisplatin, at a concentration of 0.02 mM. 48 hr later, larval neuromasts were stained with YO-PRO1 and subjected to fluorescence profiling using a Biosorter. Peak Height (PH) green fluorescence is displayed, in comparison with untreated larvae. Each compound was tested on four larvae and the average is displayed. The aqua point in the X represents dopamine hydrochloride and the red point with the X represents L-mimosine. The blue lines correspond to 0.9–1.1 fold of the control value and the red line corresponds to the average of fish treated with cisplatin alone. (B) HK-2 kidney proximal tubule cells were either treated with vehicle control, 0.005 mM cisplatin alone, or 0.005 mM cisplatin + each of the compounds from the Sigma LOPAC1280 drug library at a final concentration of 0.01 mM. Two days later, an alamar Blue assay was performed according to the manufacturer’s instructions to determine cell viability. Fold change in viability (in comparison with vehicle control treated cells) is displayed. The average of two wells was used per drug. Highlighted points and lines correspond to those in A). (C) The dopamine biosynthesis pathway consists of intermediate molecules and enzymes (indicated with green ovals). The compounds that were hits in both assays are shown in light blue boxes. L-mimosine is able to inhibit dopamine beta-hydroxylase. P-fluoro-L-phenylalanine can act as a substrate for tyrosine hydroxylase. GBR-12909 dihydrochloride (aka. Vanoxerine) is a selective dopamine reuptake inhibitor. All these compounds could have the net pharmacological effect of increasing available dopamine levels.
